# References for The Pore-forming Haemolysin E (HlyE) Family (TC 1.C.10)

Bräuning, B. and M. Groll. (2018). Structural and Mechanistic Features of ClyA-Like α-Pore-Forming Toxins. Toxins (Basel) 10:.
Del Castillo, F.J., S.C. Leal, F. Moreno, and I. Del Castillo. (1997). The Escherichia coli K-12 sheA gene encodes a 34-kDA secreted haemolysin. Mol. Microbiol. 25: 107-115.
Dementiev, A., J. Board, A. Sitaram, T. Hey, M.S. Kelker, X. Xu, Y. Hu, C. Vidal-Quist, V. Chikwana, S. Griffin, D. McCaskill, N.X. Wang, S.C. Hung, M.K. Chan, M.M. Lee, J. Hughes, A. Wegener, R.V. Aroian, K.E. Narva, and C. Berry. (2016). The pesticidal Cry6Aa toxin from Bacillus thuringiensis is structurally similar to HlyE-family alpha pore-forming toxins. BMC Biol 14: 71.
Desikan, R., P.K. Maiti, and K.G. Ayappa. (2017). Assessing the Structure and Stability of Transmembrane Oligomeric Intermediates of an α-Helical Toxin. Langmuir. [Epub: Ahead of Print]
Fahie, M., F.B. Romano, C. Chisholm, A.P. Heuck, M. Zbinden, and M. Chen. (2013). A non-classical assembly pathway of Escherichia coli pore-forming toxin cytolysin A. J. Biol. Chem. 288: 31042-31051.
Fahie, M.A., L. Liang, A.R. Avelino, B. Pham, P. Limpikirati, R.W. Vachet, and M. Chen. (2018). Disruption of the open conductance in the β-tongue mutants of Cytolysin A. Sci Rep 8: 3796.
Gupta, L.K., J. Molla, and A.A. Prabhu. (2023). Story of Pore-Forming Proteins from Deadly Disease-Causing Agents to Modern Applications with Evolutionary Significance. Mol Biotechnol. [Epub: Ahead of Print]
Hunt, S., A.J. Moir, S. Tzokov, P.A. Bullough, P.J. Artymiuk, and J. Green. (2008). The formation and structure of Escherichia coli K-12 haemolysin E pores. Microbiol. 154: 633-642.
Ludwig, A., G. Völkerink, C. von Rhein, S. Bauer, E. Maier, B. Bergmann, W. Goebel, and R. Benz. (2010). Mutations affecting export and activity of cytolysin A from Escherichia coli. J. Bacteriol. 192: 4001-4011.
Ludwig, A., S. Bauer, R. Benz, B. Bergmann, and W. Goebel. (1999). Analysis of the SlyA-controlled expression, subcellular localization and pore-forming activity of a 34 kDa haemolysin (ClyA) from Escherichia coli K-12. Mol. Microbiol. 31: 557-567.
Mandal, T., S. Kanchi, K.G. Ayappa, and P.K. Maiti. (2016). pH controlled gating of toxic protein pores by dendrimers. Nanoscale 8: 13045-13058.
Maurya, S., V.H. Rai, A. Upasani, S. Umrao, D. Parwana, and R. Roy. (2022). Single-molecule Diffusion and Assembly on Polymer-crowded Lipid Membranes. J Vis Exp.
Mueller M., Grauschopf U., Maier T., Glockshuber R. and Ban N. (2009). The structure of a cytolytic alpha-helical toxin pore reveals its assembly mechanism. Nature. 459(7247):726-30.
Oscarsson J., Y. Mizunoe, L. Li, X.H. Lai, A. Wieslander, and B.E. Uhlin. (1999). Molecular analysis of the cytolytic protein ClyA (SheA) from Echerichia coli. Mol. Microbiol. 32: 1226-1238.
Peng, W., M. de Souza Santos, Y. Li, D.R. Tomchick, and K. Orth. (2019). High-resolution cryo-EM structures of the E. coli hemolysin ClyA oligomers. PLoS One 14: e0213423.
Sathyanarayana, P., R. Desikan, K.G. Ayappa, and S.S. Visweswariah. (2016). The Solvent-Exposed C-Terminus of the Cytolysin A Pore-Forming Toxin Directs Pore Formation and Channel Function in Membranes. Biochemistry. [Epub: Ahead of Print]
Sathyanarayana, P., S.S. Visweswariah, and K.G. Ayappa. (2021). Mechanistic Insights into Pore Formation by an α-Pore Forming Toxin: Protein and Lipid Bilayer Interactions of Cytolysin A. Acc Chem Res 54: 120-131.
Tzokov, S.B., N.R. Wyborn, T.J. Stillman, S. Jamieson, N. Czudnochowski, P.J. Artymiuk, J. Green, and P.A. Bullough. (2006). Structure of the hemolysin E (HlyE, ClyA, and SheA) channel in its membrane-bound form. J. Biol. Chem. 281: 23042-23049.
Varadarajan, V., R. Desikan, and K.G. Ayappa. (2020). Assessing the extent of the structural and dynamic modulation of membrane lipids due to pore forming toxins: insights from molecular dynamics simulations. Soft Matter. [Epub: Ahead of Print]
Wai, S.N., B. Lindmark, T. Soderblom, A. Takade, M. Westermark, J. Oscarsson, J. Jass, A. Richter-Dahlfors, Y. Mizunoe, and B.E. Uhlin. (2003). Vesicle-mediated export and assembly of pore-forming oligomers of the enterobacterial ClyA cytotoxin. Cell 115: 25-35.
Wai, S.N., M. Westermark, J. Oscarsson, J. Jass, E. Maier, R. Benz, and B.E. Uhlin. (2003). Characterization of dominantly negative mutant ClyA cytotoxin proteins in Escherichia coli. J. Bacteriol. 185: 5491-5499.
Wallace, A.J., T.J. Stillman, A. Atkins, S.J. Jamieson, P.A. Bullough, J. Green, and P.J. Artymiuk. (2000). E. coli hemolysin E (HlyE, ClyA, SheA): x-ray crystal structure of the toxin and observation of membrane pores by electron microscopy. Cell 100: 265-276.
Yadav, S.P., A. Ahmad, B.K. Pandey, D. Singh, N. Asthana, R. Verma, R.K. Tripathi, and J.K. Ghosh. (2009). A peptide derived from the putative transmembrane domain in the tail region of E. coli toxin hemolysin E assembles in phospholipid membrane and exhibits lytic activity to human red blood cells: plausible implications in the toxic activity of the protein. Biochim. Biophys. Acta. 1788: 538-550.